lipoarabinomannan
Mus musculus, Comparative Toxicogenomics Database, MeSH C050016

Lipoarabinomannan results in increased expression of protein:
- Irak3 (PMID 16263713)

Lipoarabinomannan results in increased activity of protein:
- Mmp9 (PMID 11839551)

Lipoarabinomannan results in decreased phosphorylation of protein:
- Nfkbia (PMID 16263713)

Interactions in context:
- lipoarabinomannan inhibits the reaction [Lipopolysaccharides results in increased expression of IL12B protein] (PMID 16263713)
- lipoarabinomannan inhibits the reaction [IRAK1 protein binds to TRAF6 protein] (PMID 16263713)
- lipoarabinomannan results in decreased localization of and results in decreased activity of NFKB1 protein (PMID 16263713)
- lipoarabinomannan results in decreased localization of and results in decreased activity of REL protein (PMID 16263713)
